# The Ganoderma Triterpenoid (GT) Family (TC 1.D.123)

Transporter Classification Database family. Class 1: Channels/Pores; subclass 1.D: Non-Ribosomally Synthesized Channels.

1.d.123. The Ganoderma Triterpenoid (GT) Family The triterpenoid fraction of Ganoderma (Ganoderma triterpenoids, GTs) has been shown to provide effective antioxidant, neuroprotective or cardioprotective activities. These compounds are also capable of perturbing the transmembrane ionic currents, Ih, existing in electrically excitable cells. Chang et al. 2019 showed that GTs can modify hyperpolarization-activated cation currents in pituitary tumor cells and in atrial cardiomyocytes. In whole-cell current recordings, the addition of GTs produced a dose-dependent reduction in current in combination with a lengthening in activation time constants. GTs (10 μg/mL) also caused a shift in the steady-state activation curve. In current-clamp voltage recordings, GTs diminished the firing frequency of spontaneous action potentials and also decreased the amplitude of the sag potential in response to hyperpolarizing current stimuli. In murine HL-1 cardiomyocytes, GT addition also suppressed the amplitude of Ih. The inhibition of Ih caused by GTs is independent of its possible binding to adenosine receptors and might have profound influence in electrical behaviors of different types of electrically excitable cells (Chang et al. 2019).